Reactions and enzymes of one metabolic pathway
1. L-tyrosine = tyramine + CO2
   enzyme: tyrosine decarboxylase (EC 4.1.1.25) [Arabidopsis thaliana TYRDC]; aromatic-L-amino-acid decarboxylase (EC 4.1.1.28) [Homo sapiens DDC; Mus musculus Ddc]
   note: natural substrates
   ids: KEGG R00736; MetaCyc TYROSINE-DECARBOXYLASE-RXN; SABIO-RK 1099; BRENDA BR286
2. feruloyl-CoA + tyramine = CoA + N-feruloyltyramine
   enzyme: tyramine N-feruloyltransferase (EC 2.3.1.110)
   note: natural substrates
   ids: KEGG R02385; MetaCyc TYRAMINE-N-FERULOYLTRANSFERASE-RXN; BRENDA BR43975
3. cinnamoyl-CoA + tyramine = CoA + cinnamoyltyramine
   enzyme: tyramine N-feruloyltransferase (EC 2.3.1.110)
   note: natural substrates
   ids: MetaCyc RXN-8713; BRENDA BS320298
4. sinapoyl-CoA + tyramine = CoA + sinapoyltyramine
   enzyme: tyramine N-feruloyltransferase (EC 2.3.1.110)
   note: natural substrates
   ids: MetaCyc RXN-8714; BRENDA BS320301
5. 4-coumaroyl-CoA + tyramine = CoA + N-(4-coumaroyl)tyramine
   enzyme: tyramine N-feruloyltransferase (EC 2.3.1.110); no enzyme assigned
   note: natural substrates
   ids: MetaCyc RXN-8715; SABIO-RK 14777; BRENDA BS320302
Gene names in square brackets are Swiss-Prot proteins with that EC number.

Pathway: hydroxycinnamic acid tyramine amides biosynthesis (MetaCyc pathway; reactions matched in BKMS-react)